EC 2.1.1.359: [histone H3]-lysine36 N-trimethyltransferase (BRENDA) (part 2 of 2)
Reaction: 3 S-adenosyl-L-methionine + = 3 S-adenosyl-L-homocysteine +

Purification:
- glutathione Sepharose 4 column chromatography; Homo sapiens [Zhu 2017]
- glutathione-agarose column chromatography; Homo sapiens [Hacker 2016]
- glutathione-Sepharose column chromatography; Danio rerio [Kim 2011]
- Hi-Trap column chromatography, Source30Q column chromatography, and Superdex S200 gel filtration; Homo sapiens [Eram 2014]
- His bind resin column chromatography; Oryza sativa Indica Group [Sun 2012]
- Ni-NTA bead chromatography, glutathione bead chromatography, and Superdex 200 gel filtration; Homo sapiens [Li 2009]

Names used:
- ASH1; Homo sapiens [Tanaka 2011]
- ASH1 HOMOLOG 2; Arabidopsis thaliana [Grini 2009]
- ASHH2; Arabidopsis thaliana [Wang 2014]
- ASHH2 (also called SDG8, EFS and CCR1); Arabidopsis thaliana [Grini 2009]
- CG1716; Drosophila melanogaster [Bell 2007, Larschan 2007]
- Ctr9; Mus musculus [Zhang 2013]
- H3 K36 methyltransferase; Saccharomyces cerevisiae [Lin 2010]
- H3K36 methyltransferase; Oryza sativa [Jin 2015]
- H3K36 tri-methyltransferase; Homo sapiens [Li 2013]
- H3K36 trimethyltransferase; Homo sapiens, Mus musculus [Zhu 2017, Lee 2014b]
- H3K36-specific methyltransferase; Saccharomyces cerevisiae, Homo sapiens, Mus musculus [Sein 2015, Hu 2010]
- H3K36me3 methyltransferase; Drosophila melanogaster, Homo sapiens [Larschan 2007, Huang 2019]
- H3K36me3-specific histone methyltransferase; Mus musculus [Nimura 2009]
- histone H3 lysine 36 methyltransferase; Homo sapiens, Mus musculus [Tanaka 2011, Hu 2010]
- histone H3 lysine trimethyltransferase; Homo sapiens [Ho 2016]
- histone H3 methyltransferase; Arabidopsis thaliana [Grini 2009]
- histone H3K36 methyltransferase; Danio rerio [Kim 2011]
- histone lysine methyltransferase; Homo sapiens [Li 2009]
- histone lysine methyltransferases; Arabidopsis thaliana [Grini 2009]
- histone methyltransferase; Homo sapiens, Oryza sativa Indica Group [Xie 2008, Sun 2012]
- HMTase; Arabidopsis thaliana, Danio rerio [Grini 2009, Kim 2011]
- HSPC069; Homo sapiens, Mus musculus [Hu 2010]
- huntingtin interacting protein B; Homo sapiens [Xie 2008]
- HYPB; Homo sapiens, Drosophila melanogaster, Mus musculus [Xie 2008, Bell 2007, Hu 2010]
- KMT3A; Homo sapiens, Mus musculus [Hu 2010]
- met-1; Caenorhabditis elegans [Pu 2015]
- MMSET; Mus musculus [Nimura 2009]
- NSD2; Homo sapiens, Mus musculus [Li 2009, Nimura 2009]
- nuclear receptor SET domain 2; Homo sapiens [Li 2009]
- PR domain-containing protein 9; Homo sapiens [Eram 2014]
- Prdm9; Homo sapiens [Eram 2014]
- SDG724; Oryza sativa Indica Group [Sun 2012]
- SDG725; Oryza sativa [Jin 2015]
- SDG8; Arabidopsis thaliana [Wang 2014, Xu 2008]
- SET domain containing 2; Homo sapiens [Zhu 2017]
- SET domain containing protein 2 (a histone H3K36 trimethyltransferase protein); Homo sapiens [Xie 2008]
- SET domain group protein 724; Oryza sativa Indica Group [Sun 2012]
- SET2; Saccharomyces cerevisiae, Drosophila melanogaster, Homo sapiens, Mus musculus [Du 2008, Fuchs 2012, Hacker 2016, Larschan 2007, Lin 2010, Sein 2015, Hu 2010]
- SETD2; Homo sapiens, Mus musculus, Human papillomavirus type 16, human papillomavirus 31 [Xie 2008, Li 2009, Eram 2015, Li 2013, Pfister 2014, Zhang 2013, Hacker 2016, Huang 2019, Zhu 2017, Ho 2016, Gautam 2018, Hu 2010]
- SETD2 (gene name, SET-domain containing 2); Homo sapiens [Li 2017]
- setd3; Danio rerio [Kim 2011]
- Whsc1; Mus musculus [Lee 2014a, Nimura 2009, Lee 2014b]
- Wolf-Hirschhorn Syndrome candidate 1; Mus musculus [Lee 2014a, Nimura 2009]

References:
[Xie 2008] Xie, P.; Tian, C.; An, L.; Nie, J.; Lu, K.; Xing, G.; Zhang, L.; He, F. Histone methyltransferase protein SETD2 interacts with p53 and selectively regulates its downstream genes (2008), Cell. Signal., 20, 1671-1678.
[Li 2009] Li, Y.; Trojer, P.; Xu, C.F.; Cheung, P.; Kuo, A.; Drury, W.J.; Qiao, Q.; Neubert, T.A.; Xu, R.M.; Gozani, O.; Reinberg, D. The target of the NSD family of histone lysine methyltransferases depends on the nature of the substrate (2009), J. Biol. Chem., 284, 34283-34295.
[Grini 2009] Grini, P.; Thorstensen, T.; Alm, V.; Vizcay-Barrena, G.; Windju, S.; Jorstad, T.; Wilson, Z.; Aalen, R. The ASH1 HOMOLOG 2 (ASHH2) histone H3 methyltransferase is required for ovule and anther development in Arabidopsis (2009), PLoS ONE, 4, e7817.
[Kim 2011] Kim, D.W.; Kim, K.B.; Kim, J.Y.; Seo, S.B. Characterization of a novel histone H3K36 methyltransferase setd3 in zebrafish (2011), Biosci. Biotechnol. Biochem., 75, 289-294.
[Sun 2012] Sun, C.; Fang, J.; Zhao, T.; Xu, B.; Zhang, F.; Liu, L.; Tang, J.; Zhang, G.; Deng, X.; Chen, F.; Qian, Q.; Cao, X.; Chu, C. The histone methyltransferase SDG724 mediates H3K36me2/3 deposition at MADS50 and RFT1 and promotes flowering in rice (2012), Plant Cell, 24, 3235-3247.
[Tanaka 2011] Tanaka, Y.; Kawahashi, K.; Katagiri, Z.; Nakayama, Y.; Mahajan, M.; Kioussis, D. Dual function of histone H3 lysine 36 methyltransferase ASH1 in regulation of Hox gene expression (2011), PLoS ONE, 6, e28171.
[Eram 2015] Eram, M.S.; Kuznetsova, E.; Li, F.; Lima-Fernandes, E.; Kennedy, S.; Chau, I.; Arrowsmith, C.H.; Schapira, M.; Vedadi, M. Kinetic characterization of human histone H3 lysine 36 methyltransferases, ASH1L and SETD2 (2015), Biochim. Biophys. Acta, 1850, 1842-1848.
[Wang 2014] Wang, X.; Chen, J.; Xie, Z.; Liu, S.; Nolan, T.; Ye, H.; Zhang, M.; Guo, H.; Schnable, P.S.; Li, Z.; Yin, Y. Histone lysine methyltransferase SDG8 is involved in brassinosteroid-regulated gene expression in Arabidopsis thaliana (2014), Mol. Plant, 7, 1303-1315.
[Lee 2014a] Lee, Y.F.; Nimura, K.; Lo, W.N.; Saga, K.; Kaneda, Y. Histone H3 lysine 36 methyltransferase Whsc1 promotes the association of Runx2 and p300 in the activation of bone-related genes (2014), PLoS ONE, 9, e106661.
[Li 2013] Li, F.; Mao, G.; Tong, D.; Huang, J.; Gu, L.; Yang, W.; Li, G.M. The histone mark H3K36me3 regulates human DNA mismatch repair through its interaction with MutSalpha (2013), Cell, 153, 590-600 .
[Pfister 2014] Pfister, S.X.; Ahrabi, S.; Zalmas, L.P.; Sarkar, S.; Aymard, F.; Bachrati, C.Z.; Helleday, T.; Legube, G.; La Thangue, N.B.; Porter, A.C.; Humphrey, T.C. SETD2-dependent histone H3K36 trimethylation is required for homologous recombination repair and genome stability (2014), Cell Rep., 7, 2006-2018 .
[Zhang 2013] Zhang, K.; Haversat, J.M.; Mager, J. CTR9/PAF1c regulates molecular lineage identity, histone H3K36 trimethylation and genomic imprinting during preimplantation development (2013), Dev. Biol., 383, 15-27 .
[Bell 2007] Bell, O.; Wirbelauer, C.; Hild, M.; Scharf, A.N.; Schwaiger, M.; MacAlpine, D.M.; Zilbermann, F.; van Leeuwen, F.; Bell, S.P.; Imhof, A.; Garza, D.; Peters, A.H.; Schuebeler, D. Localized H3K36 methylation states define histone H4K16 acetylation during transcriptional elongation in Drosophila (2007), EMBO J., 26, 4974-4984 .
[Du 2008] Du, H.N.; Fingerman, I.M.; Briggs, S.D. Histone H3 K36 methylation is mediated by a trans-histone methylation pathway involving an interaction between Set2 and histone H4 (2008), Genes Dev., 22, 2786-2798 .
[Pu 2015] Pu, M.; Ni, Z.; Wang, M.; Wang, X.; Wood, J.G.; Helfand, S.L.; Yu, H.; Lee, S.S. Trimethylation of Lys36 on H3 restricts gene expression change during aging and impacts life span (2015), Genes Dev., 29, 718-731 .
[Fuchs 2012] Fuchs, S.M.; Kizer, K.O.; Braberg, H.; Krogan, N.J.; Strahl, B.D. RNA polymerase II carboxyl-terminal domain phosphorylation regulates protein stability of the Set2 methyltransferase and histone H3 di- and trimethylation at lysine 36 (2012), J. Biol. Chem., 287, 3249-3256 .
[Eram 2014] Eram, M.S.; Bustos, S.P.; Lima-Fernandes, E.; Siarheyeva, A.; Senisterra, G.; Hajian, T.; Chau, I.; Duan, S.; Wu, H.; Dombrovski, L.; Schapira, M.; Arrowsmith, C.H.; Vedadi, M. Trimethylation of histone H3 lysine 36 by human methyltransferase PRDM9 protein (2014), J. Biol. Chem., 289, 12177-12188 .
[Hacker 2016] Hacker, K.E.; Fahey, C.C.; Shinsky, S.A.; Chiang, Y.J.; DiFiore, J.V.; Jha, D.K.; Vo, A.H.; Shavit, J.A.; Davis, I.J.; Strahl, B.D.; Rathmell, W.K. Structure/function analysis of recurrent mutations in SETD2 protein reveals a critical and conserved role for a SET domain residue in maintaining protein stability and histone H3 Lys-36 trimethylation (2016), J. Biol. Chem., 291, 21283-21295 .
[Li 2017] Li, L.; Wang, Y. Cross-talk between the H3K36me3 and H4K16ac histone epigenetic marks in DNA double-strand break repair (2017), J. Biol. Chem., 292, 11951-11959 .
[Larschan 2007] Larschan, E.; Alekseyenko, A.A.; Gortchakov, A.A.; Peng, S.; Li, B.; Yang, P.; Workman, J.L.; Park, P.J.; Kuroda, M.I. MSL complex is attracted to genes marked by H3K36 trimethylation using a sequence-independent mechanism (2007), Mol. Cell, 28, 121-133 .
[Xu 2008] Xu, L.; Zhao, Z.; Dong, A.; Soubigou-Taconnat, L.; Renou, J.P.; Steinmetz, A.; Shen, W.H. Di- and tri- but not monomethylation on histone H3 lysine 36 marks active transcription of genes involved in flowering time regulation and other processes in Arabidopsis thaliana (2008), Mol. Cell. Biol., 28, 1348-1360 .
[Lin 2010] Lin, L.J.; Minard, L.V.; Johnston, G.C.; Singer, R.A.; Schultz, M.C. Asf1 can promote trimethylation of H3 K36 by Set2 (2010), Mol. Cell. Biol., 30, 1116-1129 .
[Nimura 2009] Nimura, K.; Ura, K.; Shiratori, H.; Ikawa, M.; Okabe, M.; Schwartz, R.J.; Kaneda, Y. A histone H3 lysine 36 trimethyltransferase links Nkx2-5 to Wolf-Hirschhorn syndrome (2009), Nature, 460, 287-291 .
[Huang 2019] Huang, H.; Weng, H.; Zhou, K.; Wu, T.; Zhao, B.S.; Sun, M.; Chen, Z.; Deng, X.; Xiao, G.; Auer, F.; Klemm, L.; Wu, H.; Zuo, Z.; Qin, X.; Dong, Y.; Zhou, Y.; Qin, H.; Tao, S.; Du, J.; Liu, J.; Lu, Z.; Yin, H.; Mesquita, A.; Yuan, C.L.; Hu, Y.C.; Sun, W.; Su, R.; Dong, L.; Shen, C.; Li, C.; Qing, Y.; Jiang, X.; Wu, X.; Sun, M. Histone H3 trimethylation at lysine 36 guides m6A RNA modification co-transcriptionally (2019), Nature, 567, 414-419 .
[Zhu 2017] Zhu, K.; Lei, P.J.; Ju, L.G.; Wang, X.; Huang, K.; Yang, B.; Shao, C.; Zhu, Y.; Wei, G.; Fu, X.D.; Li, L.; Wu, M. SPOP-containing complex regulates SETD2 stability and H3K36me3-coupled alternative splicing (2017), Nucleic Acids Res., 45, 92-105 .
[Ho 2016] Ho, T.H.; Park, I.Y.; Zhao, H.; Tong, P.; Champion, M.D.; Yan, H.; Monzon, F.A.; Hoang, A.; Tamboli, P.; Parker, A.S.; Joseph, R.W.; Qiao, W.; Dykema, K.; Tannir, N.M.; Castle, E.P.; Nunez-Nateras, R.; Teh, B.T.; Wang, J.; Walker, C.L.; Hung, M.C.; Jonasch, E. High-resolution profiling of histone h3 lysine 36 trimethylation in metastatic renal cell carcinoma (2016), Oncogene, 35, 1565-1574 .
[Jin 2015] Jin, J.; Shi, J.; Liu, B.; Liu, Y.; Huang, Y.; Yu, Y.; Dong, A. MORF-RELATED GENE702, a reader protein of trimethylated histone H3 lysine 4 and histone H3 lysine 36, is involved in brassinosteroid-regulated growth and flowering time control in rice (2015), Plant Physiol., 168, 1275-1285 .
[Sein 2015] Sein, H.; Värv, S.; Kristjuhan, A. Distribution and maintenance of histone H3 lysine 36 trimethylation in transcribed locus lysine 36 trimethylation in transcribed locus (2015), PLoS ONE, 10, e0120200 .
[Lee 2014b] Lee, Y.F.; Nimura, K.; Lo, W.N.; Saga, K.; Kaneda, Y. Histone H3 lysine 36 methyltransferase Whsc1 promotes the association of Runx2 and p300 in the activation of bone-related genes (2014), PLoS ONE, 9, e106661 .
[Gautam 2018] Gautam, D.; Johnson, B.A.; Mac, M.; Moody, C.A. SETD2-dependent H3K36me3 plays a critical role in epigenetic regulation of the HPV31 life cycle (2018), PLoS Pathog., 14, e1007367 .
[Hu 2010] Hu, M.; Sun, X.J.; Zhang, Y.L.; Kuang, Y.; Hu, C.Q.; Wu, W.L.; Shen, S.H.; Du, T.T.; Li, H.; He, F.; Xiao, H.S.; Wang, Z.G.; Liu, T.X.; Lu, H.; Huang, Q.H.; Chen, S.J.; Chen, Z. Histone H3 lysine 36 methyltransferase Hypb/Setd2 is required for embryonic vascular remodeling (2010), Proc. Natl. Acad. Sci. USA, 107, 2956-2961 .